Organisms with evidence: Escherichia coli str. K-12 substr. MG1655, Zymomonas mobilis, Pseudomonas fluorescens, Pantoea cypripedii, Corynebacterium sp. ATCC 31090
Source: MetaCyc
The source copy stores no step order; order and directions below are inferred from shared metabolites.

Reaction steps:
1. a ubiquinone + D-glucopyranose [out] => an ubiquinol + D-glucono-1,5-lactone [out] (EC 1.1.5.2)
   enzyme: glucose dehydrogenase [Escherichia coli], encoded by gcd (b0124); cofactors: ubiquinone-8, pyrroloquinoline quinone, Mg2+; inhibited by L-xylose (competitive), D-arabinose (competitive), β-L-ribofuranse (competitive), α-D-lyxopyranose (competitive); located in periplasm (sensu Gram-negative Bacteria), inner membrane (sensu Gram-negative Bacteria)
   enzyme: D-glucose dehydrogenase, gene not recorded (protein quinoprotein glucose dehydrogenase); cofactors: pyrroloquinoline quinone; inhibited by 1,4-benzoquinone
2. D-glucono-1,5-lactone + H2O => H+ + D-gluconate (EC 3.1.1.17; spontaneous)
   enzyme: gluconolactonase, gene not recorded; inhibited by EDTA
   enzyme: gluconolactonase [Zymomonas mobilis], encoded by gnl (ZMO1649)
3. D-gluconate + an oxidized unknown electron carrier => 2-keto-D-gluconate + a reduced unknown electron carrier (EC 1.1.99.3)
   enzyme: D-gluconate dehydrogenase [Pseudomonas fluorescens], encoded by gadh1 (Q4KKM7) + gadh2 (Q4KKM6) + gadh3 (Q4KKM8); cofactors: 8α-(N(3)-histidyl)riboflavin
   enzyme: gluconate 2-dehydrogenase [Pantoea cypripedii], encoded by gadh3 (O34213) + gadh2 (O34215) + gadh1 (O34214)
4. 2-keto-D-gluconate + an oxidized unknown electron carrier => a reduced unknown electron carrier + 2,5-didehydro-D-gluconate (EC 1.1.99.4)
   no enzyme is linked to this step in the database
5. 2-keto-D-gluconate + NADP+ <=> H+ + NADPH + 2,5-didehydro-D-gluconate (EC 1.1.1.274)
   enzyme: 2,5-didehydrogluconate reductase, gene not recorded
   follows step 3
6. 2,5-didehydro-D-gluconate + NADPH + H+ => 2-keto-L-gulonate + NADP+ (EC 1.1.1.346)
   enzyme: 2,5-diketo-D-gluconate reductase [Escherichia coli], encoded by dkgA (b3012), dkgB (b0207); located in cytosol
   enzyme: 2,5-didehydrogluconate reductase (2-keto-L-gulonate forming) [Corynebacterium sp. ATCC 31090], encoded by dkgA (P06632)
   follows step 4
7. 2-keto-L-gulonate <=> L-ascorbate + H2O
   no enzyme is linked to this step in the database

Genes (7): gcd, gnl, gadh1, gadh2, gadh3, dkgA, dkgB

This is the pathway L-ascorbate biosynthesis VIII (engineered pathway)

Identifier: PWY-7165
Pathway class: Ascorbate Biosynthesis
Expected taxonomic range: Bacteria
